The Self-Assembled Anion Channel (SAAC) Family (TC 1.D.212)

Transporter Classification Database family. Class 1: Channels/Pores; subclass 1.D: Non-Ribosomally Synthesized Channels.

The Self-Assembled Anion Channel (SAAC) Family

The figure below shows eleven synthetic compounds that transport anions across lipid membranes. Each of these compounds has been proposed to form self-assembled ion channels. With the exception of lipopeptide 65 and thiophene 66, these molecules are too small to bridge the bilayer membrane by themselves. To form a functional channel, they must self-assemble into larger structures.

Monomers used to form self-assembled ion channels.

These eleven compounds have much in common. They typically have molecular weights <1000 amu and are straightforward to synthesise. The monomers often have alkyl tails and/or hydrophobic amino acid sidechains, which help them partition into the membrane. Except for thiophene 66, all have secondary amides, which enable intermolecular hydrogen-bonding. Little is known about supramolecular structures in the membrane, but crystal structures and/or computational models informed many of the studies. The table below presents transport properties for these compounds, namely EC50 values measured in liposomes and specific conductance values in planar bilayers. This table is intended to summarize information and not meant to compare transporters with each other, since experimental conditions vary so much from laboratory to laboratory.

Transport activities in LUVs, expressed as EC50 (μM) and single-channel conductance values (pS) for compounds 56–66

Compound Mol. wt EC50a Conductanceb Ref. 56 fumaramide 278 3.5 60.8 60 57 trimesic amide 820 3.0 (I/OH) 0.396 61 58 triazolium 296 4.47% (+Val)c Multipled 62 59 isophthalamide 604 0.48 (KCl) 100 63 60 monopeptide 368 0.32 (NO3/OH) 0.559 64 61 halogen bBonder 560 0.39 0.586 65 62 tripeptide 609 0.0016 (I/OH) 0.687 66 63 sugar peptide 970 2.14 nd 67 64 sugar peptide 561 15.83 nd 68 65 SCMTR 1230 nd 15.5, 27.8 69 66 thiophene 944 0.28